Organisms with evidence: Fagopyrum esculentum, Oryza sativa
Source: MetaCyc

Steps:
1. (2S)-naringenin + a reduced [NADPH-hemoprotein reductase] + oxygen => 2-hydroxynaringenin + an oxidized [NADPH-hemoprotein reductase] + H2O + H+ (EC 1.14.14.162)
   enzyme: naringenin 2-hydroxylase [Oryza sativa], encoded by CYP93G2 (Os06g0102100)
2. 2-hydroxynaringenin <=> 1-(4-hydroxyphenyl)-3-(2,4,6-trihydroxyphenyl)propane-1,3-dione (spontaneous)
3. UDP-α-D-glucose + 1-(4-hydroxyphenyl)-3-(2,4,6-trihydroxyphenyl)propane-1,3-dione => 3-C-glucosyl-2,4,4',6-tetrahydroxydibenzoylmethane + UDP + H+ (EC 2.4.1.360)
   enzyme: 2,4,4',6-tetrahydroxydibenzoylmethane 3-C-glucosyltransferase, gene not recorded (protein flavonoid C-glucosyltransferase)
   enzyme: naringenin dibenzoylmethane tautomer 3-C-glucosyltransferase [Oryza sativa], encoded by CGT (Pi2_C101A51.16)
   enzyme: 2,4,4',6-tetrahydroxydibenzoylmethane 3-C-glucosyltransferase [Fagopyrum esculentum], encoded by UGT708C1 (A0A0A1HA03); activated by Al3+
   enzyme: naringenin dibenzoylmethane tautomer 3-C-glucosyltransferase [Citrus japonica], encoded by CGT
4. 3-C-glucosyl-2,4,4',6-tetrahydroxydibenzoylmethane => vitexin + H2O (EC 4.2.1.M14)
   no enzyme is linked to this step in the database
5. 3-C-glucosyl-2,4,4',6-tetrahydroxydibenzoylmethane => isovitexin + H2O (EC 4.2.1.M14)
   enzyme: 2-hydroxynaringenin-6C-glucoside dehydratase, gene not recorded (protein 2-hydroxyflavanone-C-glucoside dehydratase)
   follows step 3
6. 3-C-glucosyl-2,4,4',6-tetrahydroxydibenzoylmethane <=> 6-C-glucosyl-2-hydroxynaringenin (spontaneous)
   follows step 3

Genes (3): CYP93G2, CGT, UGT708C1

Pathway name: naringenin C-glucosylation

Identifier: PWY-6602
Synonyms: vitexin and isovitexin biosynthesis
Pathway class: Flavanone Biosynthesis
Expected taxonomic range: Viridiplantae
Expected taxonomic range: Viridiplantae
References: PMID 19411659, 20647377

Summary:
C-glycosylflavanones are widely present as secondary metabolites in plants. The sugars are attached directly to the flavonoid skeleton. This makes such flavonoids resistant to acid hydrolysis. The accumulation of C-glycosylflavones has been used by taxonomists in chemosystematics studies of certain families like Compositae [KARIN85]. C-glycosyl flavones have been isolated from a number of plant sources; flavoayamenin and luteoayamenin from petals of Iris nertshinskia, and swertisin and swertiajaponin [Ryosuke81]. In cereals, the C-glycosylflavones are involved in several important physiological functions including plant defense and are also valuable as nutritive components [PMID 20647377]. These phytocompounds have been shown to have several useful metabolic benefits as antioxidants, in cereals they are usually localized in the bran which is not consumed, therefore to metabolically engineer these useful compounds into the endosperm tissue (the consumed portion) it is necessary to know the biochemical machinery underlying the biosynthesis of these compounds [PMID 19411659].

C-glycosylation is suggested to occur much earlier than O-glycosylation of flavonoid biosynthesis, in which the O-glycosylation occurs only at the terminal stages. In cereals the C-glycosylation is carried out in concert by the CGT and a dehydratase which act on the 2-hydroxyflavonones. This is an alternate route for the production of flavonoid metabolites [PMID 19411659]
